A drug group

This drug group is Vanzacaftor.
KEGG drug group DG03278

## Members
- D12718  Vanzacaftor (USAN/INN)
- D12719  Vanzacaftor calcium (USAN)
